EC 4.2.1.119, enoyl-CoA hydratase 2 (SABIO-RK enzyme)
Other names: (3R)-3-hydroxyacyl-CoA hydro-lyase; 2-enoyl-CoA hydratase 2; AtECH2; ECH2; MaoC; MFE-2; PhaJAc; D-3-hydroxyacyl-CoA hydro-lyase; D-specific 2-trans-enoyl-CoA hydratase
Class: Lyases > Carbon-oxygen lyases > Hydro-lyases

Reactions measured:
- H2O + trans-Hex-2-enoyl-CoA <-> (R)-3-Hydroxyhexanoyl-CoA
- H2O + trans-Oct-2-enoyl-CoA <-> (R)-3-Hydroxyoctanoyl-CoA
- H2O + trans-Dec-2-enoyl-CoA <-> (3R)-Hydroxydecanoyl-CoA
- H2O + 2-trans-Dodecenoyl-CoA <-> (R)-3-Hydroxydodecanoyl-CoA
- (R)-3-Hydroxybutanoyl-CoA <-> H2O + Crotonoyl-CoA
- H2O + trans-Pent-2-enoyl-CoA <-> (R)-3-Hydroxypentanoyl-CoA